Curated chemical-gene interactions, Comparative Toxicogenomics Database
Organism: Caenorhabditis elegans

The compound results in increased expression of mRNA:
- cyp-35A1, cyp-35A2, cyp-35A3, cyp-35A4, cyp-35A5, cyp-35B1, cyp-35B2, cyp-35C1 (PMID 11697852)

Compound: Lansoprazole (MeSH D064747)
